Pathway: IMP biosynthesis via de novo pathway
Organism: Limosilactobacillus reuteri (strain DSM 20016) (Lactobacillus reuteri)

Class: Purine metabolism

Sub-pathway: 5-amino-1-(5-phospho-D-ribosyl)imidazole from N(2)-formyl-N(1)-(5-phospho-D-ribosyl)glycinamide
Step 1 of 2: Phosphoribosylformylglycinamidine synthase subunit PurL, gene purL (Lreu_0140), UniProt A5VHT8, EC 6.3.5.3
  N(2)-formyl-N(1)-(5-phospho-beta-D-ribosyl)glycinamide + L-glutamine + ATP + H2O = 2-formamido-N(1)-(5-O-phospho-beta-D-ribosyl)acetamidine + L-glutamate + ADP + phosphate + H(+) [RHEA:17129]
  Location: Cytoplasm
  Evidence for the pathway: by sequence model
Step 1 of 2: Phosphoribosylformylglycinamidine synthase subunit PurQ, gene purQ (Lreu_0139), UniProt A5VHT7, EC 6.3.5.3, 3.5.1.2
  N(2)-formyl-N(1)-(5-phospho-beta-D-ribosyl)glycinamide + L-glutamine + ATP + H2O = 2-formamido-N(1)-(5-O-phospho-beta-D-ribosyl)acetamidine + L-glutamate + ADP + phosphate + H(+) [RHEA:17129]
  L-glutamine + H2O = L-glutamate + NH4(+) [RHEA:15889]
  Location: Cytoplasm
  Function: Part of the phosphoribosylformylglycinamidine synthase complex involved in the purines biosynthetic pathway. Catalyzes the ATP-dependent conversion of formylglycinamide ribonucleotide (FGAR) and glutamine to yield formylglycinamidine ribonucleotide (FGAM) and glutamate. The FGAM synthase complex is composed of three subunits. PurQ produces an ammonia molecule by converting glutamine to glutamate. PurL transfers the ammonia molecule to FGAR to form FGAM in an ATP-dependent manner. PurS interacts with PurQ and PurL and is thought to assist in the transfer of the ammonia molecule from PurQ to PurL.
  Evidence for the pathway: by sequence model
Step 2 of 2: Phosphoribosylformylglycinamidine cyclo-ligase, gene purM (Lreu_0142), UniProt A5VHU0, EC 6.3.3.1
  2-formamido-N(1)-(5-O-phospho-beta-D-ribosyl)acetamidine + ATP = 5-amino-1-(5-phospho-beta-D-ribosyl)imidazole + ADP + phosphate + H(+) [RHEA:23032]
  Location: Cytoplasm
  Evidence for the pathway: by sequence model

Sub-pathway: 5-formamido-1-(5-phospho-D-ribosyl)imidazole-4-carboxamide from 5-amino-1-(5-phospho-D-ribosyl)imidazole-4-carboxamide (10-formyl THF route)
Step 1 of 1: Bifunctional purine biosynthesis protein PurH, gene purH (Lreu_0144), UniProt A5VHU2, EC 2.1.2.3, 3.5.4.10
  (6R)-10-formyltetrahydrofolate + 5-amino-1-(5-phospho-beta-D-ribosyl)imidazole-4-carboxamide = 5-formamido-1-(5-phospho-D-ribosyl)imidazole-4-carboxamide + (6S)-5,6,7,8-tetrahydrofolate [RHEA:22192]
  IMP + H2O = 5-formamido-1-(5-phospho-D-ribosyl)imidazole-4-carboxamide [RHEA:18445]
  Evidence for the pathway: by sequence model

Sub-pathway: IMP from 5-formamido-1-(5-phospho-D-ribosyl)imidazole-4-carboxamide
Step 1 of 1: Bifunctional purine biosynthesis protein PurH, gene purH (Lreu_0144), UniProt A5VHU2, EC 2.1.2.3, 3.5.4.10
  (6R)-10-formyltetrahydrofolate + 5-amino-1-(5-phospho-beta-D-ribosyl)imidazole-4-carboxamide = 5-formamido-1-(5-phospho-D-ribosyl)imidazole-4-carboxamide + (6S)-5,6,7,8-tetrahydrofolate [RHEA:22192]
  IMP + H2O = 5-formamido-1-(5-phospho-D-ribosyl)imidazole-4-carboxamide [RHEA:18445]
  Evidence for the pathway: by sequence model
